Pathway figure: Nitrate reductase-mediated pathway for the biosynthesis of silver nanoparticles
Paper: Current overview of the mechanistic pathways and influence of physicochemical parameters on the microbial synthesis and applications of metallic nanoparticles. Sharad Bhatnagar, et al. Bioprocess Biosyst Eng. 2025 Jun 25;48(11). PMC12511203, F2

Caption: Nitrate reductase-mediated pathway for the biosynthesis of silver nanoparticles. Adapted from [31], BioMed Central Ltd. (CC BY 2.0.)
